Cellular Targeting in Autoimmunity
Cellular Targeting in Autoimmunity. Jennifer L. Rogers, et al. Curr Allergy Asthma Rep. ;12(6):495-510. PMC3493824, F1

In addition to cytokine neutralization (IL-1, IL-6, TNFα, IL-12/23), direct cellular targeting is being used successfully in autoimmune disease. Rituximab targets B-cell surface marker CD20 resulting in B cell depletion, whereas belimumab targets the BLyS pathway that ultimately affects B cell maturation and survival. With respect to T cell effector function, abatacept blocks CD28 co-stimulation with CD80/86 after antigen presentation and T cell receptor engagement. In contrast, alefacept (CD2 antagonism with a LFA-3 fusion protein) and efalizumab (LFA-1/ICAM-1 inhibition) decrease T cell activation or migration, respectively.

Possible Homo sapiens genes, matched automatically to the figure's text: ICAM1, CD2, CD4, CD28
